FMN biosynthesis in Pyrobaculum islandicum (strain DSM 4184 / JCM 9189 / GEO3)

Class: Cofactor biosynthesis

Sub-pathway: FMN from riboflavin (CTP route)
Step 1 of 1: Riboflavin kinase, gene ribK (Pisl_0940), UniProt A1RT34, EC 2.7.1.161
  riboflavin + CTP = CDP + FMN + H(+) [RHEA:25021]
  Cofactors: Mg(2+)
  Function: Catalyzes the CTP-dependent phosphorylation of riboflavin (vitamin B2) to form flavin mononucleotide (FMN).
